Pathway figure: Protective strategy against hyperinflammatory responses requiring the non-transcriptional actions of GPS2
Paper: A protective strategy against hyperinflammatory responses requiring the non-transcriptional actions of GPS2. M. Dafne Cardamone, et al. Mol Cell. ;46(1):91-104. PMC3327812, F7
Automatic matches of the figure's words to Homo sapiens gene names (unchecked): IRS1, TRAF2, GPS2, IL6

Caption: Schematic of an adipocyte cell with large red lipid droplets, indicating that overexpressed GPS2 binds to TRAF2 and Ubc13 at the level of the TNFR1 membrane complex and inhibits their enzymatic activity. Recruitment of cIAP1 is also inhibited, resulting in specific downregulation of JNK activity while the canonical NFκB pathway is not affected. Inhibition of JNK activation ameliorates insulin signaling, with IRS1 being correctly phosphorylated on Tyr residues in response to insulin stimulation and with the activation of the AKT kinase leading to correct upregulation of insulin target genes (i.e. AdPLA). Conversely, inhibition of the inflammatory response leads to downregulation of the expression of pro-inflammatory cytokines. GPS2 anti-inflammatory role contributes also to license PPARγ transcriptional activity by preventing PPARγ2 downregulation and inhibiting JNK-dependent phosphorylation of PPARγ, whereas GPS2 recruitment to regulatory units is important for PPARγ-mediated transcriptional activation.
